Automatic matches of the figure's words to Homo sapiens gene names (unchecked): STK24, YAP1, PRKAA1, PRKAA2, PRKAB1, PRKAB2, PRKAG1, PRKAG2, PRKAG3, TEAD1, TEAD2, TEAD3, TEAD4, CCN2, TGFB1, TGFB2, TGFB3

Caption: The proposed model for MST3 targeting of AMPK (AMP-activated protein kinase) and YAP (Yes-associated protein) in the Hippo signaling pathway to attenuate fibrotic functions. When cells reach high density, MST3-induced YAP phosphorylation promotes its translocation from the nucleus to the cytoplasm, a process partially dependent on AMPK activation. Dashed arrows indicate a possible but unconfirmed direct link. In contrast, MST3-KD fails to activate AMPK, leading to impaired YAP phosphorylation and its retention in the nucleus. Nuclear YAP interacts with TEAD (transcriptional enhanced associate domain) to promote the expression of CTGF (connective tissue growth factor), which in turn stimulates TGF-β (transforming growth factor beta) release from tubular epithelial cells, contributing to MST3-KD-induced cell proliferation and fibrosis. Metformin-induced AMPK activation rescues YAP phosphorylation, thereby alleviating MST3-KD-induced cell proliferation and fibrosis
Paper: MST3 Regulates AMPK and YAP-Hippo Signaling in Cell Models Relevant to Renal Fibrosis. Chee-Hong Chan, et al. Biomol Ther (Seoul). 2025 Jul 1;33(4). PMC12215031, F7
Pathway figure: Proposed model for MST3 targeting of AMPK (AMP-activated protein kinase) and YAP (Yes-associated protein) in the Hippo signaling pathway to attenuate fibrotic functions
